ATP5F1E (ATP synthase, H+ transporting, mitochondrial F1 complex, epsilon subunit)
Signalling relations curated in SPIKE. Organism: Homo sapiens.

- Member of: ATPase CF(1) (complex)